# Congenital aneurysm of ascending aorta
Organism: Homo sapiens
Source: DisGeNet, disease

Members (55):
- ABCC6, ACTA2, ACVR1, ADAMTS2, ALDH18A1, ATP6V0A2, ATP7A, B4GALT7, BGN, CBS, CHST14, COL11A1, COL11A2, COL1A1, COL1A2, COL2A1, COL3A1, COL4A1, COL5A1, COL5A2, COL9A1, COL9A2, COL9A3, EFEMP2, ELN, FBLN5, FBN1, FBN2, FKBP14, FLCN, FOXE3, HNRNPK, KCNN1, LOX, MED12, MFAP5, MYH11, MYLK, NOTCH1, PKD1, PKD2, PLOD1, PRKG1, SKI, SLC2A10, SLC39A13, SMAD2, SMAD3, SMAD4, TGFB2
- TGFB3, TGFBR1, TGFBR2, TNXB, ZNF469